yatein biosynthesis II (MetaCyc pathway; reactions matched in BKMS-react)

1. (-)-matairesinol + NADPH + H+ + dioxygen = (-)-thujaplicatin + NADP+ + H2O
   enzyme:  (EC 1.14.13)
   note: natural substrates
   ids: MetaCyc RXN-16340
2. O4,O5--dimethylthujaplicatin + dioxygen + reduced [NADPH-hemoprotein reductase] = (-)-yatein + oxidized [NADPH-hemoprotein reductase] + H2O
   enzyme:  (EC 1.14.19)
   note: natural substrates, generic, protein
   ids: MetaCyc RXN-16343
3. S-adenosyl-L-methionine + (-)-thujaplicatin = 5-O-methylthujaplicatin + S-adenosyl-L-homocysteine + H+
   enzyme:  (EC 2.1.1.M19)
   note: natural substrates
   ids: MetaCyc RXN-16341
4. S-adenosyl-L-methionine + 5-O-methylthujaplicatin = O4,O5--dimethylthujaplicatin + S-adenosyl-L-homocysteine + H+
   enzyme:  (EC 2.1.1)
   note: natural substrates
   ids: MetaCyc RXN-16342
Gene names in square brackets are Swiss-Prot proteins with that EC number.